Pathway: ubiquinone biosynthesis
Organism: Vibrio cholerae serotype O1 (strain M66-2)

Class: Cofactor biosynthesis

Member: 4-hydroxybenzoate octaprenyltransferase, gene ubiA (VCM66_0094), UniProt C3LPT6, EC 2.5.1.39
  all-trans-octaprenyl diphosphate + 4-hydroxybenzoate = 4-hydroxy-3-(all-trans-octaprenyl)benzoate + diphosphate [RHEA:27782]
  Cofactors: Mg(2+)
  Location: Cell inner membrane; Multi-pass membrane protein
  Function: Catalyzes the prenylation of para-hydroxybenzoate (PHB) with an all-trans polyprenyl group. Mediates the second step in the final reaction sequence of ubiquinone-8 (UQ-8) biosynthesis, which is the condensation of the polyisoprenoid side chain with PHB, generating the first membrane-bound Q intermediate 3-octaprenyl-4-hydroxybenzoate.
  Evidence for the pathway: by sequence model
Member: Ubiquinone/menaquinone biosynthesis C-methyltransferase UbiE, gene ubiE (VCM66_0083), UniProt C3LPS5, EC 2.1.1.163, 2.1.1.201
  a 2-demethylmenaquinol + S-adenosyl-L-methionine = a menaquinol + S-adenosyl-L-homocysteine + H(+) [RHEA:42640]
  a 2-methoxy-6-(all-trans-polyprenyl)benzene-1,4-diol + S-adenosyl-L-methionine = a 5-methoxy-2-methyl-3-(all-trans-polyprenyl)benzene-1,4-diol + S-adenosyl-L-homocysteine + H(+) [RHEA:28286]
  Function: Methyltransferase required for the conversion of demethylmenaquinol (DMKH2) to menaquinol (MKH2) and the conversion of 2-polyprenyl-6-methoxy-1,4-benzoquinol (DDMQH2) to 2-polyprenyl-3-methyl-6-methoxy-1,4-benzoquinol (DMQH2).
  Evidence for the pathway: by sequence model
Member: Ubiquinone biosynthesis O-methyltransferase, gene ubiG (VCM66_1212), UniProt C3LLV3, EC 2.1.1.222, 2.1.1.64
  a 3-demethylubiquinol + S-adenosyl-L-methionine = a ubiquinol + S-adenosyl-L-homocysteine + H(+) [RHEA:44380]
  a 3-(all-trans-polyprenyl)benzene-1,2-diol + S-adenosyl-L-methionine = a 2-methoxy-6-(all-trans-polyprenyl)phenol + S-adenosyl-L-homocysteine + H(+) [RHEA:31411]
  Evidence for the pathway: by sequence model
Regulator: Probable protein kinase UbiB, gene ubiB (VCM66_0085), UniProt C3LPS7, EC 2.7.-.-
  Location: Cell inner membrane; Multi-pass membrane protein
  Function: Is probably a protein kinase regulator of UbiI activity which is involved in aerobic coenzyme Q (ubiquinone) biosynthesis.
